L-aspartate degradation II (aerobic)

Organism: Escherichia coli K-12 MG1655
Source: EcoCyc 27.1

Steps:
1. L-aspartate [out] + fumarate [in] <=> L-aspartate [in] + fumarate [out] (TRANS-RXN-379; location: inner membrane (sensu Gram-negative Bacteria))
   enzyme: L-aspartate:fumarate antiport, encoded by dcuA (b4138); Km L-aspartate 43.3 µM; evidence: experimental, PMID 29995997
2. L-aspartate <=> ammonium + fumarate (EC 4.3.1.1; ASPARTASE-RXN)
   enzyme: aspartate ammonia-lyase, encoded by aspA (b4139); cofactors: Mg2+; activated by nitrogen regulatory protein PII-1, L-aspartate, 2-methylaspartate, D-aspartate; inhibited by diethylpyrocarbonate, (R)-malate (competitive), O-phospho-D-serine (competitive), 5,5'-dithio-bis-2-nitrobenzoate, p-hydroxymercuribenzoate, S-2,3-dicarboxyaziridine, 2-amino-3-phosphonopropanoate (competitive), L-aspartate-semialdehyde, 1-propanol, diphosphate, EDTA, citrate; Km hydroxylamine 5000 µM, fumarate 2000 µM, L-aspartate 1800 µM, L-aspartate 4300 µM, L-aspartate 2100 µM, L-aspartate 1000 µM, L-aspartate 1200 µM, ammonium 20000 µM; kcat fumarate 137.2 /s, L-aspartate 145 /s, L-aspartate 0.676667 /s, L-aspartate 183 /s; evidence: experimental, PMID 1106792, 15193, 10995, 13846, 328054, 363374, 339956, 39611, 6755439, 6357281, 3900976, 3289541, 3142474, 2184840, 8119980, 8958105, 5000448, 4914076, 792395, 4888774, 6088667, 3324966, 8047016, 8049238, 7893648, 9169023, 9230046, 9299522, 15857789, 33012071. Note: The enzyme was initially characterized using E. coli B [PMID 13722004, 5000448, 3893216, 3516219, 2853974, 1897995, 8958076], E. coli W [PMID 4584395, 1021, 240429, 773371, 7011387, 7028124, 7041905, 6396297, 3003513, 3900058, 3910645, 2043125, 9928150, 11006127], and other strains [PMID 13903704, 4208512, 373809, 37496, 16345865, 3050975, 1476390, 8476416]. The amino acid sequences of AspA from E. coli B and E. coli W appear to be 100% identical to that of AspA from E. coli K-12.   Amination of fumarate is activated by the presence of L-aspartate [PMID 8113229]. Only the L-aspartate deamination activity of AspA is stimulated by interaction with the nitrogen regulator GlnB in the presence of ATP and 2-oxoglutarate; the fumarate amination activity of AspA is unaffected [PMID 33012071].
3. ammonium + L-glutamate + ATP => H+ + L-glutamine + ADP + phosphate (EC 6.3.1.2; GLUTAMINESYN-RXN)
   enzyme: glutamine synthetase, encoded by glnA (b3870); cofactors: Mn2+; inhibited by AMP, D,L-α-methylphosphinothricin (competitive), carbamoyl phosphate, 2-amino-4-[(phosphonomethyl)hydroxy-phosphinyl]butanoate, D,L-cyclohexanephosphinothricin (competitive), D,L- γ-hydroxyphosphinothricin (competitive), L-alanine (competitive), L-serine, glycine, L-tryptophan, CTP, γ-methylphosphinothricin (competitive), D-glucosamine-6-phosphate, L-methionine-D,L-sulphoximine (competitive), L-phophinothricin (competitive), L-histidine; Km ammonium 100 µM, ATP 0.6 µM, L-glutamate 50 µM, ATP 200 µM, L-glutamate 3300 µM, L-glutamate 70 µM, ATP 1.5 µM; kcat L-glutamate 2 /s, ATP 36 /s; evidence: experimental, PMID 1967948, 4860919, 6102984. Note: Although this reaction can be reconstituted with either Mg2+ or Mn2+, the presence of the manganese ion in the actual protein suggests that Mn2+ is the in vivo cofactor [PMID 8153, 4860919, 28753, 27502, 27503, 6145412, 235974]. The pH optimum differs depending on the adenylylation state of the enzyme, shifting from pH 8 to pH 6.5 with increasing adenylylation [PMID 15996098].  The reverse reaction can be carried out only by unadenylated GlnA, and proceeds at 2% of the rate of the forward reaction [PMID 6107298].  Glutamine synthetase is effectively unable to use R-glutamate instead of L-glutamate, unlike many archaeal glutamine synthetases [PMID 11571143].

Genes (3): dcuA, aspA, glnA

Identifier: PWY-8291
Pathway class: Aspartate Degradation
Linked pathways: L-glutamine -> ammonia assimilation cycle III
Evidence: experimental
References: PMID 33893749, 33012071

Summary:
In addition to serving as a source of carbon and energy, the C4-dicarboxylate L-aspartate can supply nitrogen for growth under both aerobic [PMID 33012071] and anaerobic conditions [PMID 33754467].

L-aspartate is transported into the cell by the constitutively produced DcuA antiporter which, during aerobic growth, mediates an L-aspartate:fumarate exchange reaction [PMID 29995997]; L-aspartate is then metabolized by aspA-encoded aspartase to produce ammonium which is further metabolized by glutamine synthetase and the GOGAT pathway to produce L-glutamate and L-glutamine. In this manner L-aspartate is able to satisfy all the major cellular requirements for nitrogen including amino acids, nucleotides and amino sugars [PMID 33012071]. This pathway is the main route for nitrogen assimilation when Escherichia coli is cultured aerobically with glycerol and L-aspartate [PMID 33012071]. 

This pathway also functions during anaerobic growth when L-aspartate is used to provide both nitrogen for growth and fumarate for respiration [PMID 33754467] (see L-aspartate degradation III (anaerobic)).
